Organism: Homo sapiens

Complexes listed under this subunit:
[this subunit] x4 [PDB; PDB:2nyt]

Subunit: APOBEC2